Reaction: streptomycin [side 1] + H(+) [side 2] + ADP [side 2] + phosphate [side 2] = streptomycin [side 2] + ATP [side 2] + H2O [side 2]
Mass and charge balanced. Transport between compartments.
Compounds:
- streptomycin (MNXM1091; chebi:58007), C21H42N7O12, charge 3, SMILES C[NH2+][C@@H]1[C@H](O[C@H]2[C@H](O[C@H]3[C@H](O)[C@@H](O)[C@H](NC(N)=[NH2+])[C@@H](O)[C@@H]3NC(N)=[NH2+])O[C@@H](C)[C@]2(O)C=O)O[C@@H](CO)[C@H](O)[C@H]1O
- H(+) (MNXM1; mnx:PROTON), H, charge 1, SMILES [H+]
- ADP (MNXM40333; chebi:456216), C10H12N5O10P2, charge -3, SMILES NC1=NC=NC2=C1N=CN2[C@@H]1O[C@H](COP(=O)([O-])OP(=O)([O-])[O-])[C@@H](O)[C@H]1O
- phosphate (MNXM9; chebi:43474), HO4P, charge -2, SMILES [H]OP(=O)([O-])[O-]
- ATP (MNXM3; chebi:30616), C10H12N5O13P3, charge -4, SMILES NC1=NC=NC2=C1N=CN2[C@@H]1O[C@H](COP(=O)([O-])OP(=O)([O-])OP(=O)([O-])[O-])[C@@H](O)[C@H]1O
- H2O (WATER; mnx:WATER), H2O, charge 0, SMILES [H]O[H]

The same reaction in each source database:
- ModelSEED: H2O [inside] + ATP [inside] + Streptomycin [inside] = ADP [inside] + Phosphate [inside] + H+ [inside] + Streptomycin [outside]

Names: xenobiotic-transporting ATPase; 3.6.3.44-RXN.ce.metaexp.STREPTOMYCIN_STREPTOMYCIN; ATP phosphohydrolase (steroid-exporting); ATP phosphohydrolase (xenobiotic-exporting); MDR protein; P-glycoprotein; PDR protein; multidrug-resistance protein; pleiotropic-drug-resistance protein; steroid-transporting ATPase
EC numbers: 3.6.3.44 (Transferred entry: 7.6.2.2)
Source identifiers: ModelSEED rxn18891
MetaNetX MNXR175193
